isopenicillin-N synthase (EC 1.21.3.1): catalytic mechanism

Isopenicillin N synthase(IPNS), a non-haem iron-dependent oxidase, catalyses the reaction of delta-(L-aminoadipoyl)-L-cysteinyl-D-valine (ACV) and dioxygen to form isopenicillin N (IPN) and 2 water molecules. IPN is the precursor of the antibiotics, penicillins and cephalosporins.
Reference protein: Isopenicillin N synthase, ipnA (P05326) of Aspergillus nidulans (strain FGSC A4 / ATCC 38163 / CBS 112.46 / NRRL 194 / M139) (Emericella nidulans)
Reaction: dioxygen (CHEBI:15379) + N-[(5S)-5-ammonio-5-carboxylatopentanoyl]-L-cysteinyl-D-valinate (CHEBI:58572) => 2 water (CHEBI:15377) + isopenicillin N(1-) (CHEBI:58399)

Catalytic residues:
- His270 (His270 in PDB 1odm chain A, CATH 2.60.120.330): metal ligand
- Phe211 (Phe211 in PDB 1odm chain A, CATH 2.60.120.330): polar/non-polar interaction, steric role
- His214 (His214 in PDB 1odm chain A, CATH 2.60.120.330): metal ligand
- Asp216 (Asp216 in PDB 1odm chain A, CATH 2.60.120.330): metal ligand

Mechanism proposal 1 (rating 3 of 3): The thio group of ACV cysteinyl residue ligands to the iron and results in a reduction of the Fe(II)/Fe(III) redox potential, allowing dioxygen to bind at the site trans to Asp126, thereby initiating the reaction cycle. With a nonlinear, haemoglobin-like binding of dioxygen, a superoxide is formed, juxtaposed to the pro-3-S hydrogen of the ACV cysteinyl residue, and it abstracts this hydrogen atom to form the thioaldehyde intermediate. Subsequent cleavage of the hydroperoxide along with the deprotonation of the adjacent Fe coordinated water results in the release of a water molecule. This water molecule is then deprotonated by the hydroxide it just deprotonated which enables it to accept a proton from the amide of the intermediate which results in the closure of the beta-lactam ring. After that a homolytic addition occurs between the Fe coordinated oxygen and the tertiary carbon on the substrate which generates a radical intermediate. This radical intermediate can then initiate the thiazoladine closure after the homolysis of the S-Fe bond.
Step 1. Thiol of the substrate, delta(L-2-aminoadipyl)-L-cysteinyl-D-valine, coordinates to the iron cofactor in a nucleophilic substitution reaction, eliminating water.
Step 2. The iron cofactor initiates a homolytic addition to dioxygen, resulting in an iron bound dioxygen radical and iron in the Fe(III) oxidation step.
Step 3. The iron coordinated sulfur eliminates a hydride from the bound intermediate, resulting in a peroxo species bound to the iron, and a single electron transfer back to the iron, regenerating the Fe(II) oxidation state.
Step 4. Iron is oxidised from Fe(II) to Fe(IV), forming an oxo group bound to the iron and causing the cleavage of the peroxo O-O bond, which deprotonates the a coordinated water in the Fe coordination sphere
Step 5. The water molecule produced in the last step is deprotonated by the Fe coordinated hydroxyl which enable it to accept a proton from the amide of the intermediate, resulting in the formation of the four-membered beta-lactam ring bound to the iron cofactor.
Step 6. The oxygen coordinated to Fe initiates a homolytic addition and accepts the proton from the tertiary carbon, resulting in a tertiary carbon radical and converts Fe(IV) to Fe(III).
Step 7. The radical intermediate drives the thiazoladine closure via colligation from the homolysis of the S-Fe bond.
Chemical components: intramolecular nucleophilic addition, cyclisation, unimolecular elimination by the conjugate base, coordination, radical termination, electron transfer, unimolecular homolytic elimination, radical formation, cofactor used, intermediate formation, decoordination from a metal ion, proton transfer, bimolecular homolytic addition, colligation, overall product formed, bimolecular nucleophilic substitution, hydride transfer, coordination to a metal ion, enzyme-substrate complex cleavage, redox reaction, homolysis, overall reactant used
References: Protein environment facilitates O2 binding in non-heme iron enzyme. An insight from ONIOM calculations on isopenicillin N synthase (IPNS). (PMID:17637052); Terminally Truncated Isopenicillin N Synthase Generates a Dithioester Product: Evidence for a Thioaldehyde Intermediate during Catalysis and a New Mode of Reaction for Non-Heme Iron Oxidases. (PMID:28703303)

Mechanism proposal 2 (rating 1 of 3): A mechanism is proposed involving the formation of a monocyclic beta-lactam intermediate. The thio group of ACV cysteinyl residue ligands to the iron and results in a reduction of the Fe(II)/Fe(III) redox potential, allowing dioxygen to bind at the site trans to Asp126, thereby initiating the reaction cycle. With a nonlinear, haemoglobin-like binding of dioxygen, a superoxide is formed, juxtaposed to the pro-3-S hydrogen of the ACV cysteinyl residue, and it abstracts this hydrogen atom to form the thioaldehyde intermediate. Subsequent cleavage of the hydroperoxide with concomitant deprotonation of the amide NH allows simultaneous delta-lactam closure and ferryl formation, yielding one water molecule. Isopropyl group rotates before or at the same time as delta-lactam formation to relieve its steric interactions with the sulphur ligand. This rotation directs the valine beta-hydrogen towards the ferryl-oxo species. The ferryl oxygen deprotonates the valine beta-carbon, resulting in the formation of the thiazolidine ring. Based on the structure, Phe211 may help to isolate the hydroperoxide intermediate from potential hydrogen-bonding partners, enhancing the basicity of the hydroperoxide-hydroxide and facilitating deprotonation of the ACV valine NH.
Step 1. Thiol of the substrate, delta(L-2-aminoadipyl)-L-cysteinyl-D-valine, coordinates to the iron cofactor in a nucleophilic substitution reaction, eliminating water.
Step 2. The iron cofactor initiates a homolytic addition to dioxygen, resulting in an iron bound dioxygen radical and iron in the Fe(III) oxidation step.
Step 3. The iron coordinated sulfur eliminates a hydride from the bound intermediate, resulting in a peroxo species bound to the iron, and a single electron transfer back to the iron, regenerating the Fe(II) oxidation state.
Step 4. Iron is oxidised from Fe(II) to Fe(IV), forming an oxo group bound to the iron and causing the cleavage of the peroxo O-O bond, which deprotonates the amide in the intermediate, resulting in the formation of the four-membered beta-lactam ring bound to the iron cofactor.
Step 5. The iron-bound sulfur attacks the intermediate in an internal nucleophilic substitution, resulting in the elimination of a hydride ion that attacks the peroxo group, forming a hydride and transferring two electrons back to the iron, regenerating the Fe(II) oxidation state and the isopenicillin N product.
Step 6. Inferred return step in which the coordination sphere of the iron cofactor is regenerated by proton transfer from water.
Chemical components: intramolecular nucleophilic addition, cyclisation, unimolecular elimination by the conjugate base, coordination, intermediate collapse, radical termination, intermediate terminated, inferred reaction step, electron transfer, radical formation, cofactor used, intermediate formation, decoordination from a metal ion, proton transfer, bimolecular homolytic addition, native state of cofactor regenerated, overall product formed, bimolecular nucleophilic substitution, hydride transfer, coordination to a metal ion, intramolecular nucleophilic substitution, redox reaction, overall reactant used, native state of enzyme regenerated
References: Structure of isopenicillin N synthase complexed with substrate and the mechanism of penicillin formation. (PMID:9194566); The reaction cycle of isopenicillin N synthase observed by X-ray diffraction (PMID:10537113)
